IGLV1-51: innate immunity interactions
Curated in InnateDB. Organism: Homo sapiens.

- Complex of 103 interactors (physical association). anti bait coimmunoprecipitation, peripheral blood, PMID 22278372